MNXR194491: reaction in the MetaNetX namespace

Reaction: a (9Z,12Z)-octadecadienoyl-containing triacyl-sn-glycerol + an N-(38-hydroxyoctatriacontenoyl)-sphing-4-enine = an N-(38-(9Z,12Z-octadecadienoyloxy)-octatriacontenoyl)-sphing-4-enine + a diacylglycerol
Not balanced or not checked.
Compounds:
- a (9Z,12Z)-octadecadienoyl-containing triacyl-sn-glycerol (MNXM1089575; chebi:144774), C6H5O6*3, charge 0, SMILES [*]C(=O)OCC(COC([*])=O)OC([*])=O
- an N-(38-hydroxyoctatriacontenoyl)-sphing-4-enine (MNXM1133378; chebi:157650), C20H39NO4*, charge 0, SMILES CCCCCCCCCCCCC/C=C/[C@@H](O)[C@H](CO)NC(=O)[*]CO
- an N-(38-(9Z,12Z-octadecadienoyloxy)-octatriacontenoyl)-sphing-4-enine (MNXM1133384; chebi:157661), C37H67NO5*, charge 0, SMILES CCCCC/C=C\C/C=C\CCCCCCCC(=O)OC[*]C(=O)N[C@@H](CO)[C@H](O)/C=C/CCCCCCCCCCCC
- a diacylglycerol (MNXM738567; chebi:18035), C3H5O3*3, charge 0, SMILES [*]OCC(CO[*])O[*]

The same reaction in each source database:
- Rhea 65688: an N-(38-hydroxyoctatriacontenoyl)-sphing-4-enine + a (9Z,12Z)-octadecadienoyl-containing triacyl-sn-glycerol = an N-(38-(9Z,12Z-octadecadienoyloxy)-octatriacontenoyl)-sphing-4-enine + a diacylglycerol
